# LRRC49
Organism: Homo sapiens
Identifier: Q8IUZ0
Protein name: Leucine-rich repeat-containing protein 49

Regulation collected from pathway and interaction resources:
1. AR (Androgen receptor) regulates transcription of LRRC49 [HTRIdb; PMID 20610535]

Intercellular roles and location: intracellular